A KEGG ortholog group

Pathways
* MAPK signaling pathway (map04010)
* Ras signaling pathway (map04014)
* Rap1 signaling pathway (map04015)
* PI3K-Akt signaling pathway (map04151)
* Axon guidance (map04360)
* MicroRNAs in cancer (map05206)

Functional classification
* KEGG Orthology (KO) > Brite Hierarchies > Protein families: signaling and cellular processes > Cytokines and neuropeptides
* KEGG Orthology (KO) > Brite Hierarchies > Protein families: signaling and cellular processes > Glycosaminoglycan binding proteins
* KEGG Orthology (KO) > Brite Hierarchies > Protein families: signaling and cellular processes > Glycosylphosphatidylinositol (GPI)-anchored proteins
* Cytokines and neuropeptides > Cytokines > Growth factors (RTK binding)
* Glycosaminoglycan binding proteins > Heparan sulfate / Heparin > Axon guidance molecules
* Glycosylphosphatidylinositol (GPI)-anchored proteins > Others

Name of this ortholog: ephrin-A
KEGG ortholog K05462
Symbol: EFNA

Genes in model organisms
* Homo sapiens (human): EFNA4-EFNA3, EFNA1, EFNA2, EFNA3, EFNA4, EFNA5
* Mus musculus (house mouse): Efna1, Efna2, Efna3, Efna4, Efna5
* Rattus norvegicus (rat): Efna5, Efna3, Efna4, Efna2, Efna1
* Danio rerio (zebrafish): efna4, efna3a, efna2b, efna3b, efna2a, efna5b, efna1a, efna1b, efna5a

References
* Holzman LB et al. A novel immediate-early response gene of endothelium is induced by cytokines and encodes a secreted protein. Mol Cell Biol 10:5830-8 (1990) PMID:2233719
* Pitulescu ME and Adams RH. Eph/ephrin molecules--a hub for signaling and endocytosis. Genes Dev 24:2480-92 (2010) doi:10.1101/gad.1973910
